MNXR158383: Exo-Alpha-Sialidase

Reaction: N-acetyl-beta-neuraminate (MNXM1106047) + GT1b (homo sapiens) (MNXM8695) = GQ1b (homo sapiens) (MNXM8691) + H2O (WATER)
Not balanced or not checked.

The same reaction in each source database:
- BiGG HMR_0847 (Exo-Alpha-Sialidase): N-Acetylneuraminate + GT1b (homo sapiens) = H2O H2O + GQ1b (homo sapiens)
- BiGG NEU36e (Sialidase, Plasma Membrane (Neu3)): N-Acetylneuraminate + GT1b (homo sapiens) = H2O H2O + GQ1b (homo sapiens)
